Reaction: nitrite (MNXM107) + 2 ferricytochrome b (MNXM11551) + H2O (WATER) = 2 ferrocytochrome b (MNXM11556) + nitrate (MNXM732398)
Not balanced or not checked.

The same reaction in each source database:
- ModelSEED: Nitrate + 2 Ferrocytochrome b = H2O + Nitrite + 2 Ferricytochrome b

Names: ferrocytochrome-b:nitrate oxidoreductase; R00792; nitrate reductase (cytochrome)
EC numbers: 1.9.6.1 (nitrate reductase (cytochrome))
Source identifiers: ModelSEED rxn05895
MetaNetX MNXR147054
